iso-nLc8Cer (cpd21564) in ModelSEED biochemistry

Synonyms: I-antigen; LacNAc-Lc6Cer; Lactoisooctaosylceramide

KEGG G00078

Formed in:
- UDP-galactose + (Gal)3(Glc)1(GlcNAc)3(Cer)1 <=> UDP + iso-nLc8Cer (rxn39588)
Consumed in:
- GDP-L-fucose + iso-nLc8Cer <=> GDP + Monofucosyllactoisooctaosylceramide (rxn31298, EC 2.4.1.69)
- GDP-L-fucose + iso-nLc8Cer <=> GDP + Monofucosyllactoisooctaosylceramide (rxn39602)